Caption: Schematic representation mechanism of APs inducing OB cells apoptosis. The Aps inhibited Wnt/β-catenin signal pathway, as a result, Bcl-2, Mcl-1 (antiapoptotic protein) transcript reduced and Bax, (proapoptotic protein) transcripted elevated. Then, Caspase-3 was activated. Eventually, this led to OB cells apoptosis. On the contrary, resevratrol could reverse the above effects
Paper: Atypical antipsychotics induce human osteoblasts apoptosis via Wnt/β-catenin signaling. Peifan Li, et al. BMC Pharmacol Toxicol. 2019;20:10. PMC6373048, F5
Pathway figure: Schematic representation mechanism of APs inducing OB cells apoptosis
